Pathway figure: Janus Kinase Signaling Pathway and Its Role in COVID-19 Inflammatory, Vascular, and Thrombotic Manifestations
Paper: Janus Kinase Signaling Pathway and Its Role in COVID-19 Inflammatory, Vascular, and Thrombotic Manifestations. Jonathan D. Ravid, et al. Cells. 2022 Jan;11(2):306. PMC8773838, F2
Text mining of the figure suggests these Homo sapiens genes: JAK2, JAK1, JAK3
Text mining of the figure suggests these Mus musculus genes: Jak2, Jak1, Jak3

Caption: JAK–STAT inhibitors. Ruxolitonib and baricitinib inhibit JAK1/JAK2 while tofacitinib inhibits JAK1/JAK3. This event, in turn, suppresses the phosphorylation of STAT proteins and reduces their nuclear translocation. This phenomenon downregulates the inflammatory genes.
